Ligand: KL
Organism: Homo sapiens
Protein name: Klotho

Receptors in cell-cell communication lists:
FGFR1 (Fibroblast growth factor receptor 1): listed by CellPhoneDB (via LIANA), LIANA consensus, NicheNet v1, NicheNet v2, OmniPath ligrecextra; predicted; PMID 29342138, 37286607
FGFR3 (Fibroblast growth factor receptor 3): listed by NicheNet v1, NicheNet v2, OmniPath ligrecextra; predicted; PMID 37286607
FGFR4 (Fibroblast growth factor receptor 4): listed by NicheNet v1, NicheNet v2, OmniPath ligrecextra; predicted; PMID 37286607
IGF1R (Insulin-like growth factor 1 receptor): listed by NicheNet v1, NicheNet v2, Qiao 2014; predicted
INSR (Insulin receptor): listed by NicheNet v1, NicheNet v2; predicted
FGFR2 (Fibroblast growth factor receptor 2): listed by NicheNet v1; predicted
PIK3CB (Phosphatidylinositol 4,5-bisphosphate 3-kinase catalytic subunit beta isoform): listed by NicheNet v1; predicted
TRPV5 (Transient receptor potential cation channel subfamily V member 5): listed by NicheNet v2
TRPV6 (Transient receptor potential cation channel subfamily V member 6): listed by NicheNet v2